Kinetic measurements of one enzymatic reaction
Homo sapiens: carboxylesterase (EC 3.1.1.1), CES2 (O00748). Source: Characterization of pyrethroid hydrolysis by the human liver carboxylesterases hCE-1 and hCE-2 (PMID 16359636).
  forward direction; tissue liver; rate law Michaelis-Menten; recombinant; pH 8, 37 °C; kcat/Km((S)-alpha-Cyano(6-methoxy-2-naphthyl)-methyl-(1R)-cis-3-(2,2-dichlorovinyl)-2,2-dimethylcyclopropane carboxylate) 1833 ± 500 M^-1 s^-1, Km((S)-alpha-Cyano(6-methoxy-2-naphthyl)-methyl-(1R)-cis-3-(2,2-dichlorovinyl)-2,2-dimethylcyclopropane carboxylate) 2.5e-06 ± 7e-07 M, kcat 0.004667 ± 0.0006667 s^-1
Homo sapiens: carboxylesterase (EC 3.1.1.1), CES1 (P23141). Source: Characterization of pyrethroid hydrolysis by the human liver carboxylesterases hCE-1 and hCE-2 (PMID 16359636).
  forward direction; tissue liver; rate law Michaelis-Menten; recombinant; pH 8, 37 °C; kcat/Km((S)-alpha-Cyano(6-methoxy-2-naphthyl)-methyl-(1R)-cis-3-(2,2-dichlorovinyl)-2,2-dimethylcyclopropane carboxylate) 9500 ± 500 M^-1 s^-1, Km((S)-alpha-Cyano(6-methoxy-2-naphthyl)-methyl-(1R)-cis-3-(2,2-dichlorovinyl)-2,2-dimethylcyclopropane carboxylate) 3e-07 ± 1e-07 M, kcat 0.003167 ± 0.001 s^-1

Reaction: H2O + (S)-alpha-Cyano(6-methoxy-2-naphthyl)-methyl-(1R)-cis-3-(2,2-dichlorovinyl)-2,2-dimethylcyclopropane carboxylate <-> (1R)-cis-3-(2,2-Dichlorovinyl)-2,2-dimethylcyclopropane carboxylate + (S)-alpha-Cyano(6-methoxy-2-naphthyl)-methanol (SABIO-RK)